Kinetic measurements of one enzymatic reaction
Treponema pallidum: beta-lactamase (EC 3.5.2.6), TP_0574 (P29723). Source: A novel beta-lactamase activity from a penicillin-binding protein of Treponema pallidum and why syphilis is still treatable with penicillin (PMID 14747460).
  forward direction; rate law Michaelis-Menten; recombinant; pH 7.4, 22 °C; Km(6-alpha-Hydroxymethylpenicillanate) 1.3e-06 ± 3e-07 M, concentration(unknown compound) 2e-08 M, kcat/Km(6-alpha-Hydroxymethylpenicillanate) 890 ± 200 M^-1 s^-1, concentration(6-alpha-Hydroxymethylpenicillanate) 2e-06 to 5e-05 M, kcat 11.5 ± 1 s^-1

Reaction: H2O + 6-alpha-Hydroxymethylpenicillanate <-> Substituted beta-amino acid (SABIO-RK)
MetaNetX Reaction: MNXR132816